Pathway figure: MCRP-driven neutrophil dysfunction
Paper: A conformational change of C-reactive protein drives neutrophil extracellular trap formation in inflammation. Ebru Karasu, et al. BMC Biol. 2025;23(NA). PMC11708171, F5
Possible Homo sapiens genes, matched automatically to the figure's text: DECR1, CYBA, CYBB, DUOX1, DUOX2, NCF1, NCF2, NCF4, NOX1, NOX3, NOX4, NOX5, RAC1, ELK3, EPHB1, SLC6A2, PADI4, CRK, MAPK14, MAPK1, AIMP2, GRAP2, AHSA1, POLDIP2, MAPK11, MAPK12, MAPK13, MAPK3, MAPK8, MAPK9, MAPK10, CIT, DHDDS, MPO

Caption: Proposed mechanism of mCRP-driven neutrophil dysfunction. PT triggers a complex inflammatory response leading to pCRP dissociation to mCRP. At the site of injury, mCRP deposition co-localizes with inflammatory cells, which can exacerbate inflammation and can culminate into organ injury. In contrast to pCRP, mCRP alters important neutrophil effector functions. Among them, mCRP initiates activation of neutrophils by increasing CD11b and by decreasing CD62L expression and induces NET formation in neutrophils. Mechanistic pathways involve activation of the p38 MAPK signaling pathway and activation of NADPH oxidase by phosphorylation and translocation of p47phox to the cellular membrane. Moreover, ROS production and histone H3 modification by PAD4 involves the release of dsDNA, MPO, and Elastase, which might contribute to an increased inflammatory microenvironment and organ injury. Blockade of pCRP dissociation inhibits downstream inflammatory responses. Blockade of PAD4 activity by GSK 484 inhibits dsDNA release and thus NET formation
